Relations of Homo sapiens PCBP2 in Comparative Toxicogenomics Database, through Pathway Commons
This database curates links between chemicals and genes. Its gene-to-gene pairs are inferred by rule, often only because both genes are linked to the same chemical, so the cited papers may not show a direct effect.

PCBP2 has its expression controlled by NOG [PMID 27188386].
PCBP2 has its state changed by ABCC1 [PMID 12018890, 23052202, 26598702]; AQP7 [PMID 11972053, 32406909]; AQP9 [PMID 11972053, 15336539, 16968895, 19100828, 19341753, 23563754 and 3 more]; AS3MT [PMID 28537708, 32406909]; CSF3 [PMID 22940758, 26598702]; CTSL [PMID 23968587, 32406909]; GSTO1 [PMID 16930657, 32406909]; OGA; PNP [PMID 12928150, 19248796, 32406909]; SLC2A1 [PMID 17064664, 26598702]; SLCO1B1 [PMID 16479312, 32406909].
PCBP2 is affected by (-)-demecolcine [PMID 23649840]; 4,4'-sulfonyldiphenol [PMID 34186270]; Arsenic [PMID 25304211]; Arsenic Trioxide [PMID 20458559, 25419056, 26598702]; Bisphenol B [PMID 34186270]; CD437 [PMID 12958071]; Delta(9)-tetrahydrocannabinol [PMID 16597638, 18454173]; FR900359 [PMID 37730182]; aristolochic acid A [PMID 33212167]; arsenite(3-) [PMID 32406909]; benzatropine [PMID 34122009]; benzo[a]pyrene [PMID 20097212, 26238291]; benzo[a]pyrene diol epoxide I [PMID 20018196]; bisphenol A [PMID 20678512, 21786754, 25181051, 29097150, 29275510, 30903817 and 2 more]; butanal [PMID 26079696]; caffeine [PMID 35688186]; coumarin [PMID 35688186]; coumestrol [PMID 19167446]; cyclosporin A [PMID 25562108, 27989131]; dorsomorphin [PMID 27188386]; enzyme inhibitor [PMID 23301498]; geldanamycin [PMID 26705709]; ivermectin [PMID 32959892]; methylmercury chloride [PMID 28001369]; methylparaben [PMID 31745603].
PCBP2 is affected by paracetamol [PMID 21420995]; phenylmercury acetate [PMID 27188386]; propanal [PMID 26079696]; ribonucleotide; succimer [PMID 26378955]; sunitinib [PMID 31533062]; thimerosal [PMID 27188386]; urethane [PMID 28818685]; valproic acid [PMID 23179753, 24935251, 25979313, 27188386, 29154799]; vorinostat [PMID 27188386].
PCBP2 is in a complex with G3BP1.